# rhamnosyltransferase subunit A
KEGG ortholog K18100
Symbol: rhlA
EC: 2.4.1.-

## Pathways
* Quorum sensing (map02024)
* Biofilm formation - Pseudomonas aeruginosa (map02025)

## Functional classification
* KEGG Orthology (KO) > Brite Hierarchies > Protein families: metabolism > Glycosyltransferases
* Glycosyltransferases > Polysaccharide > Bacterial polysaccharide (excluding LPS)

## Genes in model organisms
* Pseudomonas aeruginosa PAO1: rhlA

## Cross-references
* COG: COG0596
* CAZy: GT1

## References
* Ochsner UA et al. Isolation, characterization, and expression in Escherichia coli of the Pseudomonas aeruginosa rhlAB genes encoding a rhamnosyltransferase involved in rhamnolipid biosurfactant synthesis. J Biol Chem 269:19787-95 (1994) PMID:8051059
